Caption: A proposed model of the nitrate signal pathway for integration of the nitrate-CPK-NLP and NRT1.1-SPX-NLP modules. Plasma membrane-localized NRT1.1 functions as a nitrate sensor in response to nitrate provision under both high and low concentrations. NRT1.1 is phosphorylated by CBL1/9-CIPK23 under low-nitrate conditions and then triggers a low-level nitrate response. In response to high nitrate provision, through Ca2+-dependent and Ca2+-independent pathway, nitrate triggers a high-level nitrate response. The import nitrate signal through NRT1.1 activates PLC activity and thereby increases the content of 1,4,5-inositol triphosphate (IP3) in the cytosol, resulting in the opening of Ca2+ channels and the accumulation of Ca2+ in the cytosol. Thus, the Ca2+ signal is decoded by CPKs, which in turn phosphorylate the NLPs to promote their nuclear retentions and subsequently the activation of downstream nitrate response. For the Ca2+-independent pathway during nitrate signal cascade amplification, NRT1.1 recruits NBIP1 to mediate the proteasome degradation of SPXs and, therefore, initiates the release of NLPs and promotes the cytoplasmic-nuclear shuttling to activate nitrate response.
Paper: Posttranslational Modifications: Regulation of Nitrogen Utilization and Signaling. Wei Wang, et al. Plant Cell Physiol. 2021 Apr;62(4):543-552. PMC8462382, F3
Pathway figure: Posttranslational Modifications: Regulation of Nitrogen Utilization and Signaling
